Reaction: NADH + Long-chain carboxylate = an n-alkanal + NAD(+) + H2O
Not balanced or not checked.

The same reaction in each source database:
- KEGG: Long-chain aldehyde + NAD+ + H2O <=> Long-chain carboxylate + NADH + H+

Names: long-chain-aldehyde:NAD+ oxidoreductase; long-chain-aldehyde dehydrogenase
EC numbers: 1.2.1.48 (long-chain-aldehyde dehydrogenase)
Source identifiers: KEGG R02039
MetaNetX MNXR147495
